PTH1R-mediated signaling via G-alpha-s ("stimulatory", activating adenylate cyclase) following activation by parathyroid hormone (PTH) (Human).
GO-CAM causal activity model. Organism: Homo sapiens.

Activities in causal order:
1. hormone activity, enabled by PTH [direct assay: PMID 35932760]
   input: PTH1R [PMID 35932760]
   occurs in: extracellular region [PMID 4509319]
   part of: G protein-coupled receptor signaling pathway [PMID 35932760]
   directly positively regulates (+) step 2 (PTH1R G protein-coupled receptor activity) [direct assay: PMID 35932760]

2. G protein-coupled receptor activity, enabled by PTH1R [direct assay: PMID 35932760]
   input: GNAS [PMID 35932760]
   occurs in: plasma membrane [PMID 19674967]
   part of: adenylate cyclase-activating G protein-coupled receptor signaling pathway [PMID 35932760]
   directly positively regulates (+) step 3 (GNAS G protein activity) [direct assay: PMID 37963465]

3. G protein activity, enabled by GNAS [direct assay: PMID 17110384]
   occurs in: cytoplasmic side of plasma membrane [PMID 12135370]
   part of: adenylate cyclase-activating G protein-coupled receptor signaling pathway [PMID 17110384]
   directly positively regulates (+) step 4 (ADCY6 adenylate cyclase activity) [direct assay: PMID 17110384]

4. adenylate cyclase activity, enabled by ADCY6 [direct assay: PMID 17916776, PMID 23842570]
   output: 3',5'-cyclic AMP [PMID 17916776, PMID 23842570]
   part of: adenylate cyclase-activating G protein-coupled receptor signaling pathway [PMID 17110384]

Gene products: ADCY6, GNAS, PTH, PTH1R